Left side:
- 22-methyltricosanoyl-CoA [22-methyltricosanoyl-CoA(4−)]: CHEBI:232001; formula C45H78N7O17P3S, charge -4; SMILES CC(C)CCCCCCCCCCCCCCCCCCCCC(=O)SCCNC(=O)CCNC(=O)[C@H](O)C(C)(C)COP(=O)([O-])OP(=O)([O-])OC[C@H]1O[C@@H](n2cnc3c(N)ncnc32)[C@H](O)[C@@H]1OP(=O)([O-])[O-]
- 2 x NADPH [NADPH(4−)]: CHEBI:57783; formula C21H26N7O17P3, charge -4; SMILES NC(=O)C1=CN([C@@H]2O[C@H](COP(=O)([O-])OP(=O)([O-])OC[C@H]3O[C@@H](n4cnc5c(N)ncnc54)[C@H](OP(=O)([O-])[O-])[C@@H]3O)[C@@H](O)[C@H]2O)C=CC1
- 2 x H(+) [hydron]: CHEBI:15378; formula H, charge 1; SMILES [H+]
Right side:
- 22-methyltricosan-1-ol: CHEBI:84916; formula C24H50O, charge 0; SMILES CC(C)CCCCCCCCCCCCCCCCCCCCCO
- CoA [coenzyme A(4−)]: CHEBI:57287; formula C21H32N7O16P3S, charge -4; SMILES CC(C)(COP(=O)([O-])OP(=O)([O-])OC[C@H]1O[C@@H](n2cnc3c(N)ncnc32)[C@H](O)[C@@H]1OP(=O)([O-])[O-])[C@@H](O)C(=O)NCCC(=O)NCCS
- 2 x NADP(+) [NADP(3−)]: CHEBI:58349; formula C21H25N7O17P3, charge -3; SMILES NC(=O)c1ccc[n+]([C@@H]2O[C@H](COP(=O)([O-])OP(=O)([O-])OC[C@H]3O[C@@H](n4cnc5c(N)ncnc54)[C@H](OP(=O)([O-])[O-])[C@@H]3O)[C@@H](O)[C@H]2O)c1
Reaction SMILES (left to right): CC(C)CCCCCCCCCCCCCCCCCCCCC(=O)SCCNC(=O)CCNC(=O)[C@H](O)C(C)(C)COP(=O)([O-])OP(=O)([O-])OC[C@H]1O[C@@H](N2C=NC3=C2N=CN=C3N)[C@H](O)[C@@H]1OP(=O)([O-])[O-].NC(=O)C1=CN([C@@H]2O[C@H](COP(=O)([O-])OP(=O)([O-])OC[C@H]3O[C@@H](N4C=NC5=C4N=CN=C5N)[C@H](OP(=O)([O-])[O-])[C@@H]3O)[C@@H](O)[C@H]2O)C=CC1.NC(=O)C1=CN([C@@H]2O[C@H](COP(=O)([O-])OP(=O)([O-])OC[C@H]3O[C@@H](N4C=NC5=C4N=CN=C5N)[C@H](OP(=O)([O-])[O-])[C@@H]3O)[C@@H](O)[C@H]2O)C=CC1.[H+].[H+]>>CC(C)CCCCCCCCCCCCCCCCCCCCCO.NC(=O)C1=CC=C[N+]([C@@H]2O[C@H](COP(=O)([O-])OP(=O)([O-])OC[C@H]3O[C@@H](N4C=NC5=C4N=CN=C5N)[C@H](OP(=O)([O-])[O-])[C@@H]3O)[C@@H](O)[C@H]2O)=C1.NC(=O)C1=CC=C[N+]([C@@H]2O[C@H](COP(=O)([O-])OP(=O)([O-])OC[C@H]3O[C@@H](N4C=NC5=C4N=CN=C5N)[C@H](OP(=O)([O-])[O-])[C@@H]3O)[C@@H](O)[C@H]2O)=C1.CC(C)(COP(=O)([O-])OP(=O)([O-])OC[C@H]1O[C@@H](N2C=NC3=C2N=CN=C3N)[C@H](O)[C@@H]1OP(=O)([O-])[O-])[C@@H](O)C(=O)NCCC(=O)NCCS
Status: approved, chemically balanced.

Enzymes curated in Swiss-Prot (3 proteins, 3 organisms):
- Homo sapiens (Human): FAR2, Fatty acyl-CoA reductase 2 (Q96K12; physiological direction left-to-right; experimental; PMID:35238077)
- Bos taurus (Bovine): FAR2, Fatty acyl-CoA reductase 2 (Q0P5J1; physiological direction left-to-right; by similarity)
- Mus musculus (Mouse): Far2, Fatty acyl-CoA reductase 2 (Q7TNT2; physiological direction left-to-right; curator inference; PMID:35238077)

Literature: PMID:35238077

These participants make up RHEA:81775: 22-methyltricosanoyl-CoA + 2 NADPH + 2 H(+) = 22-methyltricosan-1-ol + 2 NADP(+) + CoA
Gene Ontology function: GO:0080019 alcohol-forming very long-chain fatty acyl-CoA reductase (NADP+) activity
Specific form of: a very long-chain fatty acyl-CoA + 2 NADPH + 2 H(+) = a very long-chain primary fatty alcohol + 2 NADP(+) + CoA (RHEA:81751)
